Pathway: L-histidine biosynthesis
Organism: Citrifermentans bemidjiense (strain ATCC BAA-1014 / DSM 16622 / JCM 12645 / Bem) (Geobacter bemidjiensis)

Class: Amino-acid biosynthesis

Sub-pathway: L-histidine from 5-phospho-alpha-D-ribose 1-diphosphate
Step 1 of 9: ATP phosphoribosyltransferase, gene hisG (Gbem_3706), UniProt B5EDS0, EC 2.4.2.17
  1-(5-phospho-beta-D-ribosyl)-ATP + diphosphate = 5-phospho-alpha-D-ribose 1-diphosphate + ATP [RHEA:18473]
  Location: Cytoplasm
  Evidence for the pathway: by sequence model
Step 3 of 9: Phosphoribosyl-AMP cyclohydrolase, gene hisI (Gbem_0726), UniProt B5EE14, EC 3.5.4.19
  1-(5-phospho-beta-D-ribosyl)-5'-AMP + H2O = 1-(5-phospho-beta-D-ribosyl)-5-[(5-phospho-beta-D-ribosylamino)methylideneamino]imidazole-4-carboxamide [RHEA:20049]
  Cofactors: Mg(2+), Zn(2+)
  Location: Cytoplasm
  Function: Catalyzes the hydrolysis of the adenine ring of phosphoribosyl-AMP.
  Evidence for the pathway: by sequence model
Step 4 of 9: 1-(5-phosphoribosyl)-5-[(5-phosphoribosylamino)methylideneamino] imidazole-4-carboxamide isomerase, gene hisA (Gbem_3701), UniProt B5EDR5, EC 5.3.1.16
  1-(5-phospho-beta-D-ribosyl)-5-[(5-phospho-beta-D-ribosylamino)methylideneamino]imidazole-4-carboxamide = 5-[(5-phospho-1-deoxy-D-ribulos-1-ylimino)methylamino]-1-(5-phospho-beta-D-ribosyl)imidazole-4-carboxamide [RHEA:15469]
  Location: Cytoplasm
  Evidence for the pathway: by sequence model
Step 5 of 9: Imidazole glycerol phosphate synthase subunit HisF, gene hisF (Gbem_3700), UniProt B5EDR4, EC 4.3.2.10
  5-[(5-phospho-1-deoxy-D-ribulos-1-ylimino)methylamino]-1-(5-phospho-beta-D-ribosyl)imidazole-4-carboxamide + L-glutamine = D-erythro-1-(imidazol-4-yl)glycerol 3-phosphate + 5-amino-1-(5-phospho-beta-D-ribosyl)imidazole-4-carboxamide + L-glutamate + H(+) [RHEA:24793]
  Location: Cytoplasm
  Evidence for the pathway: by sequence model
Step 6 of 9: Imidazoleglycerol-phosphate dehydratase, gene hisB (Gbem_3703), UniProt B5EDR7, EC 4.2.1.19
  D-erythro-1-(imidazol-4-yl)glycerol 3-phosphate = 3-(imidazol-4-yl)-2-oxopropyl phosphate + H2O [RHEA:11040]
  Location: Cytoplasm
  Evidence for the pathway: by sequence model
Step 7 of 9: Histidinol-phosphate aminotransferase, gene hisC (Gbem_0236), UniProt B5E9W9, EC 2.6.1.9
  L-histidinol phosphate + 2-oxoglutarate = 3-(imidazol-4-yl)-2-oxopropyl phosphate + L-glutamate [RHEA:23744]
  Cofactors: pyridoxal 5'-phosphate
  Evidence for the pathway: by sequence model
